Moreno2019 - Stochastic model of G1 arrest due to proteostasis decline delimits replicative lifespan in yeast (BioModels MODEL1901210001)

Publication: PMID 31518229

This model is described within the paper: A G1 arrest due to proteostasis decline delimits replicative lifespan in yeast David F. Moreno, Kirsten Jenkins, Sandrine Morlot, Gilles Charvin, Attila Csikász-Nagy, Martí Aldea
To be implemented in Copasi.
Missing Event due to difficulties in SBML conversion to run model upon loading model in COPASI, create an event called Budding.
Set the trigger expression to: {Whi5.ParticleNumber} lt 250*({Whi5i.ParticleNumber}+{Whi5.ParticleNumber})/({Whi5.InitialParticleNumber}+{Whi5i.InitialParticleNumber}) AND {Values[Budding]} lt 1.
Uncheck boxes for fire at initial time if true and trigger must remain true.
Leave priority box blank.
Set delay to None.
There are 3 targets:
the value of budding which should be set to one;
the time at budding which should be set to the time;
and the unsynced generation which should be set to generation.

Compartments: cell (size 24.8)

Species
- Prot: initial 0.000107492
- YP: initial 1.41679e-05
- Ydj1: initial 8.63824e-10
- ProtF: initial 7.55682e-06
- ProtM: initial 5.22189e-07
- Oli: initial 3.16019e-12
- Agg: initial 7.87981e-19
- YOAgg: initial 0
- YM: initial 2.68575e-08
- YO: initial 2.81701e-16
- Hsp104: initial 1.24e-06; fixed. 0.00000005+{YOAgg.ParticleNumber}/({Compartments[cell].Volume}*1000000000)
- Cln3: initial 3.51084e-07
- YC: initial 9.12645e-09
- Cln3F: initial 1.29999e-08
- Whi5: initial 1.66054e-06
- Whi5i: initial 0

Reactions
1. Protein chaperone binding: Prot + Ydj1 => YP
   rate = k1 * Prot * Ydj1 / cell
   with k1 = 1e+09
2. Protein Chaperone unbinding: YP => Ydj1 + ProtF
   rate = k1 * YP
   with k1 = 3
3. Protein Misfolding: Prot => ProtM
   rate = k1 * Prot
   with k1 = 0.078
4. Oligomerisation Fast: 2 ProtM + Oli => 2 Oli
   rate = k1 * (ProtM / cell)^2 * Oli
   with k1 = 1e+07
5. Oligomerisation Slow: 2 ProtM => Oli
   rate = cell * k1 * (ProtM / cell)^2
   with k1 = 300000
6. Oligomerisation With Agg: 2 ProtM + Agg => Agg + Oli
   rate = k1 * (ProtM / cell)^2 * Agg
   with k1 = 1e+15
7. Oligomerisation with YoAgg: 2 ProtM + YOAgg => YOAgg + Oli
   rate = k1 * (ProtM / cell)^2 * YOAgg
   with k1 = 1e+07
8. YM creation: ProtM + Ydj1 => YM
   rate = k1 * ProtM * Ydj1 / cell
   with k1 = 1e+10
9. YM release: YM => Ydj1 + ProtF
   rate = k1 * YM
   with k1 = 1
10. YO creation: Oli + 2 Ydj1 => YO
   rate = k1 * Oli * (Ydj1 / cell)^2
   with k1 = 6e+18
11. YO release: YO => 2 Ydj1 + 2 ProtF
   rate = k1 * YO
   with k1 = 0.001
12. Aggregation: 3 Oli => Agg
   rate = cell * k1 * (Oli / cell)^3
   with k1 = 5e+08
13. Aggregation with Agg: 3 Oli + Agg => 2 Agg
   rate = k1 * (Oli / cell)^3 * Agg
   with k1 = 1e+23
14. Aggregation with YOagg: 3 Oli + YOAgg => Agg + YOAgg
   rate = k1 * (Oli / cell)^3 * YOAgg
   with k1 = 1e+18
15. YOagg creation from YO: 3 YO => YOAgg
   rate = cell * k1 * (YO / cell)^3
   with k1 = 1e+10
16. YOAgg creation from Agg: Agg + 6 Ydj1 => YOAgg
   rate = k1 * Agg * (Ydj1 / cell)^6
   with k1 = 1e+55
17. YOagg refolding: YOAgg + Hsp104 => 6 Ydj1 + 6 ProtF + Hsp104
   rate = k1 * YOAgg * Hsp104 / cell
   with k1 = 10000
18. Cln3 binding: Cln3 + Ydj1 => YC
   rate = k1 * Cln3 * Ydj1 / cell
   with k1 = 1e+09
19. Cln3 unbinding: YC => Ydj1 + Cln3F
   rate = k1 * YC
   with k1 = 3
20. Creation Prot: (nothing) => Prot
   rate = cell * Constant_flux__irreversible(v)
   with v = 1e-05
21. Creation cln3: (nothing) => Cln3
   rate = cell * Constant_flux__irreversible(v)
   with v = 2.7e-07
22. Aggregation degredation: Agg => (nothing)
   rate = k1 * Agg
   with k1 = 0.001
23. YOagg Ydj1 degradation: YOAgg => Agg
   rate = k1 * YOAgg
   with k1 = 1
   3 times slower than Ydj1 degradation
24. YOAgg Agg degradation: YOAgg => 6 Ydj1
   rate = k1 * YOAgg
   with k1 = 0.001
25. ProtF degradation: ProtF => (nothing)
   rate = k1 * ProtF
   with k1 = 1
26. Oli degradation: Oli => (nothing)
   rate = k1 * Oli
   with k1 = 0.01
27. Ydj1 degradation: Ydj1 => (nothing)
   rate = k1 * Ydj1
   with k1 = 1
28. YP ydj1 degradation: YP => Prot
   rate = k1 * YP
   with k1 = 1
29. YP prot degradation: YP => Ydj1
   rate = k1 * YP
   with k1 = 1
30. YO Ydj1 degradation: YO => Oli
   rate = k1 * YO
   with k1 = 1
31. YO Oli degradation: YO => 2 Ydj1
   rate = k1 * YO
   with k1 = 0.1
32. YM Ydj1 degradation: YM => ProtM
   rate = k1 * YM
   with k1 = 1
33. YM M degradation: YM => Ydj1
   rate = k1 * YM
   with k1 = 5
34. ProtM degradation: ProtM => (nothing)
   rate = k1 * ProtM
   with k1 = 0.1
35. Prot degradation: Prot => (nothing)
   rate = k1 * Prot
   with k1 = 1
36. YOAgg Y release: YOAgg => 6 Ydj1 + Agg
   rate = k1 * YOAgg
   with k1 = 1e-05
37. Ydj1 creation: (nothing) => Ydj1
   rate = cell * Constant_flux__irreversible(v)
   with v = 9e-07
38. Cln3 degradation: Cln3 => (nothing)
   rate = k1 * Cln3
   with k1 = 15
39. Yc Ydj1 degradation: YC => Cln3
   rate = k1 * YC
   with k1 = 1
40. YC  Cln3 degradation: YC => Ydj1
   rate = k1 * YC
   with k1 = 15
41. Cln3F degradation: Cln3F => (nothing)
   rate = k1 * Cln3F
   with k1 = 1
42. Whi5 Inactivation: Whi5 + Cln3F => Whi5i + Cln3F
   rate = k1 * Whi5 * Cln3F / cell
   with k1 = 2.1e+08
43. Whi5 activation: Whi5i => Whi5
   rate = k1 * Whi5i
   with k1 = 0.09

Rules and equations
- Timer = time - TimeAtBudding
- cell = 24.8 + 0.05 * (time - TimeNotinG1) * (1 - Budding) + 0.05 * (TimeAtBudding - TimeNotinG1) * Budding
- Hsp104 = (5e-08 + YOAgg * quantity_to_number_factor / (cell * 1e+09)) * cell

Functions
- Constant_flux__irreversible(v) = v

Parameters
Budding = 0; Generation = 1; TimeAtBudding = 0; TimeNotinG1 = 0; UnsyncedGeneration = 0; quantity_to_number_factor (quantity to number factor) = 6.02214e+08; Metabolite_17_0 (Initial for Whi5) = 6.69572e-08

Initial assignments
- Metabolite_17_0 = Whi5

Events
- Division: when Budding > 0, after a delay of 5, set Cln3F = 0 * cell, Budding = 0, Whi5i = 0 * cell, Whi5 = Metabolite_17_0 * cell, Generation = Generation + 1, TimeNotinG1 = 5 * UnsyncedGeneration